MNXR186327: reaction in the MetaNetX namespace

Reaction: L-1-PHOSPHATIDYL-ETHANOLAMINE + H(+) + lipid A (E. coli) = DIACYLGLYCEROL + lipid A hexaacyl 1-(2-aminoethyl diphosphate) (E. coli)
Mass and charge balanced.
Compounds:
- L-1-PHOSPHATIDYL-ETHANOLAMINE (MNXM1108119; seedM:cpd27339), C7H12NO8P*2, charge 0, SMILES [*]C(=O)OC[C@H](COP(=O)([O-])OCC[NH3+])OC([*])=O
- H(+) (MNXM1; mnx:PROTON), H, charge 1, SMILES [H+]
- lipid A (E. coli) (MNXM4655; chebi:134257), C94H174N2O25P2, charge -4, SMILES CCCCCCCCCCCCCC(=O)O[C@H](CCCCCCCCCCC)CC(=O)O[C@@H]1[C@@H](NC(=O)C[C@@H](CCCCCCCCCCC)OC(=O)CCCCCCCCCCC)[C@H](OC[C@H]2O[C@H](OP(=O)([O-])[O-])[C@H](NC(=O)C[C@H](O)CCCCCCCCCCC)[C@@H](OC(=O)C[C@H](O)CCCCCCCCCCC)[C@@H]2O)O[C@H](CO)[C@H]1OP(=O)([O-])[O-]
- DIACYLGLYCEROL (MNXM1108365; seedM:cpd26855), C5H6O5*2, charge 0, SMILES [*]C(=O)OCC(CO)OC([*])=O
- lipid A hexaacyl 1-(2-aminoethyl diphosphate) (E. coli) (MNXM728635; chebi:87095), C96H181N3O28P3, charge -3, SMILES CCCCCCCCCCCCCC(=O)O[C@H](CCCCCCCCCCC)CC(=O)O[C@@H]1[C@@H](NC(=O)C[C@@H](CCCCCCCCCCC)OC(=O)CCCCCCCCCCC)[C@H](OC[C@H]2O[C@H](OP(=O)([O-])OP(=O)([O-])OCC[NH3+])[C@H](NC(=O)C[C@H](O)CCCCCCCCCCC)[C@@H](OC(=O)C[C@H](O)CCCCCCCCCCC)[C@@H]2O)O[C@H](CO)[C@H]1OP(=O)([O-])[O-]

The same reaction in each source database:
- ModelSEED rxn45482: H+ + Diphosphoryl hexaacyl lipid A + L-1-PHOSPHATIDYL-ETHANOLAMINE = DIACYLGLYCEROL + Lipid-A-1-2-aminoethyl-PP
